MNXR164888: phosphoinositide phospholipase C

Reaction: 1D-myo-inositol 1,4,5-trisphosphate (MNXM1103971) + H(+) (MNXM1) + 1-octadecanoyl-2-(5Z,8Z,11Z,14Z-eicosatetraenoyl)-sn-glycerol (MNXM49525) = 1-octadecanoyl-2-(5Z,8Z,11Z,14Z)-eicosatetraenoyl-sn-glycero-3-phospho-1D-myo-inositol 4,5-bisphosphate (MNXM76797) + H2O (WATER)
Mass and charge balanced.
Compounds:
- 1D-myo-inositol 1,4,5-trisphosphate (MNXM1103971; chebi:203600), C6H9O15P3, charge -6, SMILES O=P([O-])([O-])O[C@@H]1[C@H](O)[C@H](O)[C@@H](OP(=O)([O-])[O-])[C@H](OP(=O)([O-])[O-])[C@H]1O
- H(+) (MNXM1; mnx:PROTON), H, charge 1, SMILES [H+]
- 1-octadecanoyl-2-(5Z,8Z,11Z,14Z-eicosatetraenoyl)-sn-glycerol (MNXM49525; chebi:75728), C41H72O5, charge 0, SMILES CCCCC/C=C\C/C=C\C/C=C\C/C=C\CCCC(=O)O[C@@H](CO)COC(=O)CCCCCCCCCCCCCCCCC
- 1-octadecanoyl-2-(5Z,8Z,11Z,14Z)-eicosatetraenoyl-sn-glycero-3-phospho-1D-myo-inositol 4,5-bisphosphate (MNXM76797; chebi:77137), C47H80O19P3, charge -5, SMILES CCCCC/C=C\C/C=C\C/C=C\C/C=C\CCCC(=O)O[C@H](COC(=O)CCCCCCCCCCCCCCCCC)COP(=O)([O-])O[C@@H]1[C@H](O)[C@H](O)[C@@H](OP(=O)([O-])[O-])[C@H](OP(=O)([O-])[O-])[C@H]1O
- H2O (WATER; mnx:WATER), H2O, charge 0, SMILES [H]O[H]
EC numbers: 3.1.4.11 (phosphoinositide phospholipase C)

The same reaction in each source database:
- MetaCyc RXN-20538: 1-stearoyl-2-arachidonoyl-sn-glycero-3-phospho-1D-myo-inositol 4,5-biphosphate + H2O => 1-stearoyl-2-arachidonoyl-sn-glycerol + D-myo-inositol (1,4,5)-trisphosphate + H+
